all-trans-3,4-didehydroretinol (cpd35962) in ModelSEED biochemistry

formula C20H28O, charge 0, mass 284.441; SMILES CC1=C(/C=C/C(C)=C/C=C/C(C)=C/CO)C(C)(C)CC=C1; InChIKey XWCYDHJOKKGVHC-OVSJKPMPSA-N

Synonyms: (2E,4E,6E,8E)-3,7-dimethyl-9-(2,6,6-trimethylcyclohexa-1,3-dien-1-yl)nona-2,4,6,8-tetraen-1-ol; 3,4-didehydro-all-trans-retinol; 3,4-didehydro-retinol; 3,4-didehydroretinol; 3-dehydoretinol; all-trans-3-Dehydroretinol; dehydroretinol; vitamin A2

MetaCyc CPD-20073; ChEBI 132246

Formed in:
- O2 + 2 H+ + Retinol + 2 Reduced-adrenal-ferredoxins <=> 2 H2O + 2 Oxidized-adrenal-ferredoxins + all-trans-3,4-didehydroretinol (rxn40859, EC 1.14.19.53)
- O2 + 2 H+ + Retinol + 2 Reduced adrenodoxin <=> 2 H2O + 2 Oxidized adrenodoxin + all-trans-3,4-didehydroretinol (rxn52930)
- Sulfur-Acceptors + all-trans-3,4-didehydro-13,14-dihydroretinol <=> 2 H+ + Donor-H2 + all-trans-3,4-didehydroretinol (rxn54346)
Consumed in:
- NAD + all-trans-3,4-didehydroretinol <=> NADH + H+ + Retinene 2 (rxn53994)